Dimethylallyl diphosphate biosynthesis in Salmonella dublin (strain CT_02021853)

Class: Isoprenoid biosynthesis

Sub-pathway: dimethylallyl diphosphate from (2E)-4-hydroxy-3-methylbutenyl diphosphate
Step 1 of 1: 4-hydroxy-3-methylbut-2-enyl diphosphate reductase, gene ispH (SeD_A0053), UniProt B5FHE3, EC 1.17.7.4
  isopentenyl diphosphate + 2 oxidized [2Fe-2S]-[ferredoxin] + H2O = (2E)-4-hydroxy-3-methylbut-2-enyl diphosphate + 2 reduced [2Fe-2S]-[ferredoxin] + 2 H(+) [RHEA:24488]
  dimethylallyl diphosphate + 2 oxidized [2Fe-2S]-[ferredoxin] + H2O = (2E)-4-hydroxy-3-methylbut-2-enyl diphosphate + 2 reduced [2Fe-2S]-[ferredoxin] + 2 H(+) [RHEA:24825]
  Cofactors: [4Fe-4S] cluster
  Evidence for the pathway: by sequence model

Sub-pathway: dimethylallyl diphosphate from isopentenyl diphosphate
Step 1 of 1: Isopentenyl-diphosphate Delta-isomerase, gene idi (SeD_A3375), UniProt B5FUF2, EC 5.3.3.2
  isopentenyl diphosphate = dimethylallyl diphosphate [RHEA:23284]
  Cofactors: Mg(2+), Mn(2+)
  Location: Cytoplasm
  Function: Catalyzes the 1,3-allylic rearrangement of the homoallylic substrate isopentenyl (IPP) to its highly electrophilic allylic isomer, dimethylallyl diphosphate (DMAPP).
  Evidence for the pathway: by sequence model
